2,3-pentanedione
Homo sapiens, Comparative Toxicogenomics Database, MeSH C013186

2,3-pentanedione results in decreased expression of mRNA:
- CC2D2A, CDC20B, CFAP221, CFAP70, CPXM2, CSF3, DNAAF1, DNAH12, DNAH3, DNAH6, DNAI1, IL33, MIR205HG, PAPSS2, PROM1, PTGS2, PTHLH, SORCS2, SPAG17, TEKT1 (PMID 30710127)

2,3-pentanedione results in increased expression of mRNA:
- ALDH1A3, DHRS9, GPX2, KRT13, KRT14, KRT16, KRT4, SCGB1A1 (PMID 30710127)

Interactions in context:
- AKR1B1 protein results in increased reduction of 2,3-pentanedione (PMID 23295224)
- [AKR1B1 protein results in increased reduction of 2,3-pentanedione] which results in increased chemical synthesis of Pentanones (PMID 23295224)
- AKR1B10 protein results in increased reduction of 2,3-pentanedione (PMID 23295224)
- [AKR1B10 protein results in increased reduction of 2,3-pentanedione] which results in increased chemical synthesis of Pentanones (PMID 23295224)

Effects on cell and tissue processes:
- 2,3-pentanedione results in decreased cilium assembly, in Lung, Bronchi, Epithelial Cells (PMID 30710127)
